Reaction: UDP (MNXM1102128) + trans-beta-D-glucosyl-2-hydroxycinnamate (MNXM1369031) + H(+) (MNXM1) = UDP-alpha-D-glucose (MNXM1364019) + 2-coumarate (MNXM1364407)
Mass and charge balanced.
Compounds:
- UDP (MNXM1102128; chebi:58223), C9H11N2O12P2, charge -3, SMILES O=C1C=CN([C@@H]2O[C@H](COP(=O)([O-])OP(=O)([O-])[O-])[C@@H](O)[C@H]2O)C(=O)N1
- trans-beta-D-glucosyl-2-hydroxycinnamate (MNXM1369031; chebi:58181), C15H17O8, charge -1, SMILES O=C([O-])/C=C/C1=C(O[C@@H]2O[C@H](CO)[C@@H](O)[C@H](O)[C@H]2O)C=CC=C1
- H(+) (MNXM1; mnx:PROTON), H, charge 1, SMILES [H+]
- UDP-alpha-D-glucose (MNXM1364019; chebi:58885), C15H22N2O17P2, charge -2, SMILES O=C1C=CN([C@@H]2O[C@H](COP(=O)([O-])OP(=O)([O-])O[C@H]3O[C@H](CO)[C@@H](O)[C@H](O)[C@H]3O)[C@@H](O)[C@H]2O)C(=O)N1
- 2-coumarate (MNXM1364407; chebi:11594), C9H7O3, charge -1, SMILES O=C([O-])C=CC1=C(O)C=CC=C1

The same reaction in each source database:
- SABIO-RK: UDPglucose + 2-Coumarate = UDP + trans-beta-D-Glucosyl-2-hydroxycinnamate

Names: phenol beta-glucosyltransferase
EC numbers: 2.4.1.35 (phenol beta-glucosyltransferase)
Source identifiers: SABIO-RK 3473
MetaNetX MNXR198199
